Pathway: L-lysine biosynthesis via DAP pathway
Organism: Lawsonia intracellularis (strain PHE/MN1-00)

Class: Amino-acid biosynthesis

Sub-pathway: (S)-tetrahydrodipicolinate from L-aspartate
Step 3 of 4: 4-hydroxy-tetrahydrodipicolinate synthase, gene dapA (LI0896), UniProt Q1MPX7, EC 4.3.3.7
  L-aspartate 4-semialdehyde + pyruvate = (2S,4S)-4-hydroxy-2,3,4,5-tetrahydrodipicolinate + H2O + H(+) [RHEA:34171]
  Location: Cytoplasm
  Function: Catalyzes the condensation of (S)-aspartate-beta-semialdehyde [(S)-ASA] and pyruvate to 4-hydroxy-tetrahydrodipicolinate (HTPA).
  Evidence for the pathway: by sequence model
Step 4 of 4: 4-hydroxy-tetrahydrodipicolinate reductase, gene dapB (LI0243), UniProt Q1MRS7, EC 1.17.1.8
  (S)-2,3,4,5-tetrahydrodipicolinate + NAD(+) + H2O = (2S,4S)-4-hydroxy-2,3,4,5-tetrahydrodipicolinate + NADH + H(+) [RHEA:35323]
  (S)-2,3,4,5-tetrahydrodipicolinate + NADP(+) + H2O = (2S,4S)-4-hydroxy-2,3,4,5-tetrahydrodipicolinate + NADPH + H(+) [RHEA:35331]
  Location: Cytoplasm
  Function: Catalyzes the conversion of 4-hydroxy-tetrahydrodipicolinate (HTPA) to tetrahydrodipicolinate.
  Evidence for the pathway: by sequence model

Sub-pathway: LL-2,6-diaminopimelate from (S)-tetrahydrodipicolinate (aminotransferase route)
Step 1 of 1: LL-diaminopimelate aminotransferase, gene dapL (LI0435), UniProt Q1MR87, EC 2.6.1.83
  (2S,6S)-2,6-diaminopimelate + 2-oxoglutarate = (S)-2,3,4,5-tetrahydrodipicolinate + L-glutamate + H2O + H(+) [RHEA:23988]
  Cofactors: pyridoxal 5'-phosphate
  Function: Involved in the synthesis of meso-diaminopimelate (m-DAP or DL-DAP), required for both lysine and peptidoglycan biosynthesis. Catalyzes the direct conversion of tetrahydrodipicolinate to LL-diaminopimelate.
  Evidence for the pathway: by sequence model
